Reaction: (S)-4-hydroxymandelate + (6R)-L-erythro-6,7-dihydrobiopterin + H2O = (6R)-L-erythro-5,6,7,8-tetrahydrobiopterin + (S)-mandelate + O2
Mass and charge balanced.

The same reaction in each source database:
- Rhea: (S)-mandelate + (6R)-L-erythro-5,6,7,8-tetrahydrobiopterin + O2 = (S)-4-hydroxymandelate + (6R)-L-erythro-6,7-dihydrobiopterin + H2O
- ModelSEED: O2 + Tetrahydrobiopterin + (S)-Mandelate = H2O + Dihydrobiopterin + (S)-4-Hydroxymandelate

Names: (S)-2-Hydroxy-2-phenylacetate,tetrahydrobiopterin:oxygen oxidoreductase (4-hydroxylating); (S)-2-Hydroxy-2-phenylacetate,tetrahydrobiopterin:oxygen; R03794; oxidoreductase (4-hydroxylating); mandelate 4-monooxygenase
EC numbers: 1.14.16.6 (mandelate 4-monooxygenase)
Source identifiers: Rhea 21716, ModelSEED rxn02690
MetaNetX MNXR192371
